MNXR201557: reaction in the MetaNetX namespace

Reaction: NADH + 2 [3Fe-4S](0)-[protein] + 2 Fe(2+)-[Dph3] = 2 [4Fe-4S](1+)-[protein] + 2 [Dph3] + NAD(+)
Not balanced or not checked.
Compounds:
- NADH (MNXM10; chebi:57945), C21H27N7O14P2, charge -2, SMILES NC(=O)C1=CN([C@@H]2O[C@H](COP(=O)([O-])OP(=O)([O-])OC[C@H]3O[C@@H](N4C=NC5=C4N=CN=C5N)[C@H](O)[C@@H]3O)[C@@H](O)[C@H]2O)C=CC1
- [3Fe-4S](0)-[protein] (MNXM1563355; rheaG:17997)
- Fe(2+)-[Dph3] (MNXM1563358; rheaG:18002)
- [4Fe-4S](1+)-[protein] (MNXM1563356; rheaG:17998)
- [Dph3] (MNXM1563357; rheaG:18001)
- NAD(+) (MNXM8; chebi:57540), C21H26N7O14P2, charge -1, SMILES NC(=O)C1=CC=C[N+]([C@@H]2O[C@H](COP(=O)([O-])OP(=O)([O-])OC[C@H]3O[C@@H](N4C=NC5=C4N=CN=C5N)[C@H](O)[C@@H]3O)[C@@H](O)[C@H]2O)=C1

The same reaction in each source database:
- Rhea 71239: 2 [3Fe-4S](0)-[protein] + 2 Fe(2+)-[Dph3] + NADH = 2 [4Fe-4S](1+)-[protein] + 2 [Dph3] + NAD(+) + H(+)
